Relations of Homo sapiens C1QTNF8 in Comparative Toxicogenomics Database, through Pathway Commons

C1QTNF8 is affected by Arsenic [PMID 36861143]; Resveratrol [PMID 23557933]; benzo[a]pyrene [PMID 27901495]; paracetamol [PMID 26690555]; sodium arsenite [PMID 29301061]; valproic acid [PMID 29154799].